superpathway of phylloquinol biosynthesis

Organisms with evidence: Arabidopsis thaliana, Catharanthus roseus, Galium mollugo
Source: PlantCyc 17.0

Reactions in order:
[geranylgeranyl pyrophosphate biosynthesis]
1. (2E,6E)-farnesyl pyrophosphate + 3-methylbut-3-en-1-yl pyrophosphate => geranylgeranyl pyrophosphate + pyrophosphate (EC 2.5.1.29; FARNESYLTRANSTRANSFERASE-RXN)
   enzyme: geranylgeranyl pyrophosphate synthase [Capsicum annuum], encoded by GGPS1-C; located in plastid; evidence: PMID 1303794, 7888631. Note: The enzyme was isolated by affinity chromatography and purified to homogeneity from Capsicum chromoplasts. It is a homodimeric enzyme. In chromoplasts, this protein behaves as an integral component of the phytoene synthase complex involved in superpathway of carotenoid biosynthesis in plants. The enzyme is devoid of isopentenyl pyrophosphate isomerase activity.
   enzyme: farnesyltranstransferase [Arabidopsis thaliana], encoded by AT3G29430, AT3G32040
   enzyme: geranylgeranyl pyrophosphate synthase [Arabidopsis thaliana], encoded by GGPS4 (AT2G18640); evidence: PMID 10759500. Note: The Arabidopsis thaliana gene GGPS4 when expressed in recombinant E.coli was shown to encode for a protein catalyzing the condensation of farnesyl pyrophosphate (FPP) and isopentenyl pyrophosphate (IPP) to produce geranylgeranyl diphosphate (GGPP). In planta, this geranylgeranyl pyrophosphate synthase was shown to be localized in the endoplasmic reticulum of epidermal cells and leaf guard cells, most likely in its membrane.
   enzyme: geranylgeranyl pyrophosphate synthase [Arabidopsis thaliana], encoded by GGPS1 (AT4G36810); evidence: PMID 10759500, 8016276. Note: The Arabidopsis thaliana gene GGPS1 when expressed in recombinant E.coli was shown to encode for a protein catalyzing the condensation of farnesyl pyrophosphate (FPP) and isopentenyl pyrophosphate (IPP) to produce geranylgeranyl diphosphate (GGPP). In planta, the protein was shown to be localized in the chloroplasts of epidermal cells and leaf guard cells, and in the etioplasts of roots.
   enzyme: geranylgeranyl pyrophosphate synthase [Croton sublyratus], encoded by GGPP; evidence: PMID 10923851, 11217109. Note: A cDNA clone was isolated from leaf tissues of Croton sublyratus and recombinantly expressed in E.coli. The expressed protein contained the highly conserved aspartate-rich motif (DDXX(XX)D). The N-terminal residues have the chloroplast targeting peptide sequence. The cDNA encoded an enzyme that catalyzed the condensation of (2E,6E)-farnesyl diphosphate and isopentenyl diphosphate to produce geranylgeranyl diphosphate (GGPP).
   enzyme: geranylgeranyl diphosphate synthase [Arabidopsis thaliana], encoded by SPS1 (AT1G78510); located in endoplasmic reticulum; evidence: PMID 12437513, 15653808, 15784989. Note: The Arabidopsis thaliana SPS1 gene was shown to encode a protein with polyprenyl diphosphate synthase activity [PMID 12437513, 15653808]. This was assessed both by phenotypical complementation of the Schizosaccharomyces pombe mutant strain Δdps1 and Δdls1 (note that the recombinant protein was a 45-aminoacid mitochondrial targeting signal from Ppt1, which is known to be located in the mitochondria) and the purification and assay of a recombinant form of the protein. In the latter experiment, it was shown that the enzyme can use FPP or GGPP as substrate and catalyzes the formation of a variety of polyprenyl diphosphate products ranging from C25 (geranylgeranyl pyrophosphate) to C45 (all-trans-nonaprenyl diphosphate) (SPP) but the majority is released as SPP especially when GGPP is used as the substrate. Further enzyme characterization demonstrated that GGPP is preferred as a substrate over FPP. Arabidopsis thaliana possesses two isozymes that catalyze the same reaction. SPS2 supplies the precursor of the plastoquinone side-chain, while SPS1 contributes to the biosynthesis of the ubiquinone side-chain.
   enzyme: geranylgeranyl pyrophosphate synthase [Arabidopsis thaliana], encoded by GGPS6 (AT1G49530); evidence: PMID 9349257, 10759500. Note: The Arabidopsis thaliana gene GGPS6 when expressed in recombinant E.coli was shown to encode for a protein catalyzing the condensation of farnesyl pyrophosphate (FPP) and isopentenyl pyrophosphate (IPP) to produce geranylgeranyl diphosphate (GGPP). In the same study, Arabidopsis GGPS6 was expressed in a strain of E.coli containing all the metabolic E. uredovora genes required for the biosynthesis of carotenoids from GGPP. This systems uses a visible screen (yellow color) to determine the expression of a protein with geranylgeranyl pyrophosphate synthase activity such as AtGGPS6. In planta, the protein was shown to be localized in the mitochondria of hypocotyl epidermal cells.
   enzyme: geranylgeranyl pyrophosphate synthase [Hevea brasiliensis], encoded by hbgg; evidence: PMID 12531482. Note: A cDNA of Hevea brasiliensis (hggp) was shown to encode for a protein with geranylgeranyl diphosphate synthase activity (GGPP synthase). The protein, expressed in E.coli and purified, has a broad pH profile with a wide optimum range around 8-9. The enzyme is inactive when assayed in metal-free buffer, and the activity is recovered upon addition of Mg2+ or Mn2+ to the reaction mixture (optima: 5 mM and 0.1 mM, respectively). The enzyme is predicted to be targeted to the chloroplast although this assertion has not been experimentally verified.
   enzyme: geranylgeranyl diphosphate synthase [Arabidopsis thaliana], encoded by SPS2 (AT1G17050); located in chloroplast; evidence: PMID 15653808, 12437513, 15784989. Note: The Arabidopsis thaliana SPS2 gene was shown to encode a protein with polyprenyl diphosphate synthase activity. This was assessed by phenotypical complementation of the Schizosaccharomyces pombe mutant strains Δdps1 and Δdls1 (note that the recombinant protein was a 45-aminoacid mitochondrial targeting signal from Ppt1, which is known to be located in the mitochondria) and the purification and assay of a recombinant form of the protein. Arabidopsis thaliana possesses two isozymes that catalyze the same reaction. SPS2 supplies the precursor of the plastoquinone side-chain, while SPS1 contributes to the biosynthesis of the ubiquinone side-chain. Characterization of the enzyme in vitro shows that SPS2 can use FPP or GGPP as substrates and catalyzes the formation of a variety of polyprenyl diphosphate products ranging from C25 (geranylgeranyl pyrophosphate) to C45 (all-trans-nonaprenyl diphosphate) (SPP) but the majority is released as SPP, especially when GGPP is used as the substrate. GGPP is the preferred substrate over FPP for SPS2 and SPS1
   enzyme: geranylgeranyl pyrophosphate synthase [Arabidopsis thaliana], encoded by GGPS3 (AT3G14550); evidence: PMID 10759500. Note: The Arabidopsis thaliana gene GGPS3 when expressed in recombinant E.coli was shown to encode for a protein catalyzing the condensation of farnesyl pyrophosphate (FPP) and isopentenyl pyrophosphate (IPP) to produce geranylgeranyl diphosphate (GGPP). In planta, this geranylgeranyl pyrophosphate synthase was shown to be translocated into pea chloroplasts; a result that was confirmed by the detection of the GFP-fused protein in the chloroplasts of epidermal cells and leaf guard cells, and in the etioplasts of roots.
   enzyme: geranylgeranyl pyrophosphate synthase [Arabidopsis thaliana], encoded by GGPS2 (AT2G23800); evidence: PMID 10759500, 9150607. Note: The Arabidopsis thaliana gene GGPS2 when expressed in recombinant E.coli was shown to encode for a protein catalyzing the condensation of farnesyl pyrophosphate (FPP) and isopentenyl pyrophosphate (IPP) to produce geranylgeranyl diphosphate (GGPP). In the same study, Arabidopsis GGPS2 was expressed in a strain of E.coli containing all the metabolic E. uredovora genes required for the biosynthesis of carotenoids from GGPP. This systems uses a visible screen (yellow color) to determine the expression of a protein with geranylgeranyl pyrophosphate synthase activity such as AtGGPS2. In planta, the protein was shown to be localized in the endoplasmic reticulum of epidermal cells and leaf guard cells, most likely in its membrane.
[phytyl pyrophosphate biosynthesis]
2. geranylgeranyl pyrophosphate + NADPH + H+ => dihydrogeranylgeranyl pyrophosphate + NADP+ (EC 1.3.1; RXN-7658)
   enzyme: geranylgeranyl reductase [Arabidopsis thaliana], encoded by AT1G74470; evidence: PMID 9492312. Note: A cDNA containing the Arabidopsis thaliana At1g74470 gene was expressed in E. coli and shown to encode for a multifunctional enzyme with geranylgeranyl reductase activity. This enzyme catalyzes the reduction of prenylated geranylgeranyl-chlorophyll a to phytyl-chlorophyll a (chlorophyll a) involved specifically in chlorophyll a biosynthesis II, as well as free geranylgeranyl pyrophosphate to phytyl pyrophosphate, a compound which is evenly distributed to the different subplastidial pathways of prenyllipids (3,8-divinyl-chlorophyllide a biosynthesis I (aerobic, light-dependent),phylloquinol biosynthesis,vitamin E biosynthesis (tocopherols)). The enzyme requires reducing agents for activity. It has been postulated that, due to its weak hydrophobicity, this enzyme might easily partition between the thylakoid and the plastid envelope membranes and can thus be recruited for either the chlorophyll or the prenylquinone pathways.
   enzyme: geranylgeranyl reductase [Chlamydomonas reinhardtii], encoded by GGR (CHLREDRAFT_136810); evidence: PMID 15568974, 16667118. Note: GGR is responsible for a direct interaction between the chlorophyll a and carotenoid biosynthetic pathways as the reduction of GGPP by L-geranylgeranyl reductase yields phytyl disphosphate, which is recruited for the synthesis of chlorophyll. Although the specific sequence associated with this enzyme has not been proved to have geranylgeranyl reductase activity, there is clear evidence that when Chlamydomonas are first brought into the light, all-trans-geranyldiphosphate is attached to the chlorophyllide and subsequently reduced.
3. dihydrogeranylgeranyl pyrophosphate + NADPH + H+ => tetrahydrogeranylgeranyl pyrophosphate + NADP+ (EC 1.3.1; RXN-7659)
   enzyme: geranylgeranyl reductase [Arabidopsis thaliana], encoded by AT1G74470; evidence: PMID 9492312. Note: A cDNA containing the Arabidopsis thaliana At1g74470 gene was expressed in E. coli and shown to encode for a multifunctional enzyme with geranylgeranyl reductase activity. This enzyme catalyzes the reduction of prenylated geranylgeranyl-chlorophyll a to phytyl-chlorophyll a (chlorophyll a) involved specifically in chlorophyll a biosynthesis II, as well as free geranylgeranyl pyrophosphate to phytyl pyrophosphate, a compound which is evenly distributed to the different subplastidial pathways of prenyllipids (3,8-divinyl-chlorophyllide a biosynthesis I (aerobic, light-dependent),phylloquinol biosynthesis,vitamin E biosynthesis (tocopherols)). The enzyme requires reducing agents for activity. It has been postulated that, due to its weak hydrophobicity, this enzyme might easily partition between the thylakoid and the plastid envelope membranes and can thus be recruited for either the chlorophyll or the prenylquinone pathways.
   enzyme: geranylgeranyl reductase [Chlamydomonas reinhardtii], encoded by GGR (CHLREDRAFT_136810); evidence: PMID 15568974, 16667118. Note: GGR is responsible for a direct interaction between the chlorophyll a and carotenoid biosynthetic pathways as the reduction of GGPP by L-geranylgeranyl reductase yields phytyl disphosphate, which is recruited for the synthesis of chlorophyll. Although the specific sequence associated with this enzyme has not been proved to have geranylgeranyl reductase activity, there is clear evidence that when Chlamydomonas are first brought into the light, all-trans-geranyldiphosphate is attached to the chlorophyllide and subsequently reduced.
4. tetrahydrogeranylgeranyl pyrophosphate + NADPH + H+ => phytyl pyrophosphate + NADP+ (EC 1.3.1; RXN-7660)
   enzyme: geranylgeranyl reductase [Arabidopsis thaliana], encoded by AT1G74470; evidence: PMID 9492312. Note: A cDNA containing the Arabidopsis thaliana At1g74470 gene was expressed in E. coli and shown to encode for a multifunctional enzyme with geranylgeranyl reductase activity. This enzyme catalyzes the reduction of prenylated geranylgeranyl-chlorophyll a to phytyl-chlorophyll a (chlorophyll a) involved specifically in chlorophyll a biosynthesis II, as well as free geranylgeranyl pyrophosphate to phytyl pyrophosphate, a compound which is evenly distributed to the different subplastidial pathways of prenyllipids (3,8-divinyl-chlorophyllide a biosynthesis I (aerobic, light-dependent),phylloquinol biosynthesis,vitamin E biosynthesis (tocopherols)). The enzyme requires reducing agents for activity. It has been postulated that, due to its weak hydrophobicity, this enzyme might easily partition between the thylakoid and the plastid envelope membranes and can thus be recruited for either the chlorophyll or the prenylquinone pathways.
   enzyme: geranylgeranyl reductase [Chlamydomonas reinhardtii], encoded by GGR (CHLREDRAFT_136810); evidence: PMID 15568974, 16667118. Note: GGR is responsible for a direct interaction between the chlorophyll a and carotenoid biosynthetic pathways as the reduction of GGPP by L-geranylgeranyl reductase yields phytyl disphosphate, which is recruited for the synthesis of chlorophyll. Although the specific sequence associated with this enzyme has not been proved to have geranylgeranyl reductase activity, there is clear evidence that when Chlamydomonas are first brought into the light, all-trans-geranyldiphosphate is attached to the chlorophyllide and subsequently reduced.
[2-carboxy-1,4-naphthoquinol biosynthesis]
5. chorismate <=> isochorismate (EC 5.4.4.2; ISOCHORSYN-RXN)
   enzyme: isochorismate synthase [Arabidopsis thaliana], encoded by ICS2 (AT1G18870), ICS1 (AT1G74710)
   enzyme: isochorismate synthase [Rubia tinctorum], gene not recorded. Note: Two isoforms were purified from elicited cell cultures of Rubia tinctorum. Anthraquinone biosynthesis in Rubia tinctorum was elicited by oomycete Pythium aphanidermatum. Within 24 hours, it was found that alizarin content of the cells was doubled, and that was coupled by a five-fold increase in isochorismate synthase activity. The two isoforms have very similar catalytic properties.
   enzyme: isochorismate synthase [Populus trichocarpa], encoded by ICS; evidence: PMID 19996170. Note: The PtiICS enzyme can complement an entC mutant in E.coli and a sid2-2 mutant in Arabidopsis demonstrating its ability to act as an isochorismate synthase. In addition, a truncated form of the protein that lacked it chloroplastic targetting signal is unable to complement the sid2-2 mutant suggesting that this enzyme is involved in plastidic isochorismate production. Interestingly, throughout many different species and hybrids of poplar, there is evidence for a high degree of alternative splicing of the ICS transcript, which leads to the generation of non-productive transcripts and reduced isochorismate activity. The importance of this regulatory mechanism (which is not observed in Arabidopsis) is still under investigation. One hypothesis is that it may be advantageous for the regulation of SA production to be decoupled from ICS activity in poplar.
   enzyme: isochorismate synthase [Catharanthus roseus], encoded by ICS; evidence: PMID 9952467. Note: Two isoforms of isochorismate synthase have been purified from C. roseus. Isoform I and II have an activity ratio of 1:2. Both isoforms have the same molecular weight on PAGE gel, and they have similar biochemical charateristics. cDNA of isoform II has been cloned.
6. H+ + isochorismate + 2-oxoglutarate => (1R,2S,5S,6S)-2-succinyl-5-enolpyruvyl-6-hydroxycyclohex-3-ene-1-carboxylate + CO2 (EC 2.2.1.9; 2.5.1.64-RXN)
   enzyme: 2-succinyl-5-enolpyruvyl-6-hydroxy-3-cyclohexene-1-carboxylate synthase [Galium mollugo], gene not recorded; evidence: PMID 17760421. Note: The conversion of isochorismate (but not chorismate) and 2-oxoglutarate in the presence of thiamine pyrophosphate to 2-succinylbenzoate (OSB) was observed in protein extracts obtained from cell cultures of Galium mollugo. OSB has been isolated from Galium mollugo cell cultures indicating that this intermediate in the menaquinone/phylloquinone biosynthesis naturally occurs in plants. The aromatization leading to OSB is a multistep reaction sequence. At the time of the above mentioned publications it was believed that the first stable intermediate is (1S,6R)-2-succinyl-6-hydroxy-2,4-cyclohexadiene-1-carboxylate (SHCHC), and the enzyme was named SHCHC synthase. However, later work performed with the homologous enzyme from E. coli has revealed that the true product of the enzyme is (1R,2S,5S,6S)-2-succinyl-5-enolpyruvyl-6-hydroxycyclohex-3-ene-1-carboxylate.
   enzyme: 2-succinyl-6-hydroxy-2,4-cyclohexadiene-1-carboxylate synthase [Arabidopsis thaliana], encoded by AT1G68890; evidence: PMID 16617180, 11153266, 15808744. Note: PHYLLO is a multifunctional enzyme that appears to be derived from the fusion of 4 eubacterial genes, menF, menH, menD, and menC. Based on analyses of several mutants in this gene, PHYLLO clearly plays a role in phylloquinol (vitamin K1) biosynthesis upstream of ABC4, but its exact enzymatic activities have not yet been experimentally confirmed. The portion of the protein corresponding to the bacterial menF enzyme is lacking part of the expected C-terminal portion of the enzyme, and the 5.4.4.2/ isochorismate synthase activity associated with this enzyme in bacteria appears to be carried out, instead by the ICS1 and ICS2 enzymes of Arabidopsis. The menD (2.2.1.9 / 2-succinyl-5-enolpyruvyl-6-hydroxy-3-cyclohexene-1-carboxylic-acid synthase) and menC in KB METABASE 4.2.1.113 / o-succinylbenzoic acid synthase) activities are expected to be intact and to enable PHYLLO to perform both of these reactions. The enzymatic function of the menH portion of the enzyme remains most unclear, in part, due to changing activities attributed to the E.coli protein over time. At the time when PHYLLO was initially characterized, menH was originally believed to have activity late in the pathway as a DHNA-CoA thioesterase, however, later analyses revealed that the E.coli purified enzyme is not a functional thiolase, but actually carries out the earlier 4.2.99.20 reaction [PMID 18284213, 19545176]. However, to further complicate matters, there is one report that purified menH from E.coli also has palmityl-CoA esterase activity. None of these activities have been directly tests in PHYLLO. Nevertheless, there is evidence that Arabidopsis has two other enzymes (DHNAT1 and DHNAT2) which do act as functional DHNA-CoA thioesterases. Morevoer, this activity appears to localize to the peroxisomes whereas a fluorescently-tagged PHYLLO protein is found in the chloroplast [PMID 22372525, 16617180]. This suggests that PHYLLO is not catalzying 3.1.2.28 in vivo, but no enzymatic activity has been experimentally associated with the menH C-terminal portion of the protein to date.
7. (1R,2S,5S,6S)-2-succinyl-5-enolpyruvyl-6-hydroxycyclohex-3-ene-1-carboxylate => (1R,6R)-6-hydroxy-2-succinylcyclohexa-2,4-diene-1-carboxylate + pyruvate (EC 4.2.99.20; RXN-9310)
   no enzyme is linked to this step in the database
8. (1R,6R)-6-hydroxy-2-succinylcyclohexa-2,4-diene-1-carboxylate => 2-succinylbenzoate + H2O (EC 4.2.1.113; O-SUCCINYLBENZOATE-COA-SYN-RXN)
   enzyme: O-succinylbenzoate synthase [Galium mollugo], gene not recorded
   enzyme: o-succinylbenzoate synthase [Arabidopsis thaliana], encoded by AT1G68890; evidence: PMID 16617180, 11153266, 15808744. Note: PHYLLO is a multifunctional enzyme that appears to be derived from the fusion of 4 eubacterial genes, menF, menH, menD, and menC. Based on analyses of several mutants in this gene, PHYLLO clearly plays a role in phylloquinol (vitamin K1) biosynthesis upstream of ABC4, but its exact enzymatic activities have not yet been experimentally confirmed. The portion of the protein corresponding to the bacterial menF enzyme is lacking part of the expected C-terminal portion of the enzyme, and the 5.4.4.2/ isochorismate synthase activity associated with this enzyme in bacteria appears to be carried out, instead by the ICS1 and ICS2 enzymes of Arabidopsis. The menD (2.2.1.9 / 2-succinyl-5-enolpyruvyl-6-hydroxy-3-cyclohexene-1-carboxylic-acid synthase) and menC in KB METABASE 4.2.1.113 / o-succinylbenzoic acid synthase) activities are expected to be intact and to enable PHYLLO to perform both of these reactions. The enzymatic function of the menH portion of the enzyme remains most unclear, in part, due to changing activities attributed to the E.coli protein over time. At the time when PHYLLO was initially characterized, menH was originally believed to have activity late in the pathway as a DHNA-CoA thioesterase, however, later analyses revealed that the E.coli purified enzyme is not a functional thiolase, but actually carries out the earlier 4.2.99.20 reaction [PMID 18284213, 19545176]. However, to further complicate matters, there is one report that purified menH from E.coli also has palmityl-CoA esterase activity. None of these activities have been directly tests in PHYLLO. Nevertheless, there is evidence that Arabidopsis has two other enzymes (DHNAT1 and DHNAT2) which do act as functional DHNA-CoA thioesterases. Morevoer, this activity appears to localize to the peroxisomes whereas a fluorescently-tagged PHYLLO protein is found in the chloroplast [PMID 22372525, 16617180]. This suggests that PHYLLO is not catalzying 3.1.2.28 in vivo, but no enzymatic activity has been experimentally associated with the menH C-terminal portion of the protein to date.
9. 2-succinylbenzoate + coenzyme A + ATP => 4-(2'-carboxyphenyl)-4-oxobutyryl-CoA + AMP + pyrophosphate (EC 6.2.1.26; O-SUCCINYLBENZOATE-COA-LIG-RXN)
   enzyme: o-succinylbenzoate-CoA ligase [Arabidopsis thaliana], encoded by AT1G30520
10. H+ + 4-(2'-carboxyphenyl)-4-oxobutyryl-CoA => 1,4-dihydroxy-2-naphthoyl-CoA + H2O (EC 4.1.3.36; NAPHTHOATE-SYN-RXN)
   no enzyme is linked to this step in the database
11. 1,4-dihydroxy-2-naphthoyl-CoA + H2O => H+ + 1,4-dihydroxy-2-naphthoate + coenzyme A (EC 3.1.2.28; RXN-9311)
   enzyme: 1,4-dihydroxy-2-naphthoyl-CoA thioesterase [Arabidopsis thaliana], encoded by DHNAT2 (AT5G48950); located in peroxisome. Note: DHNAT2 has DHNA-CoA thioesterase activity based on in vitro assays using recombinant enzymes, as well as by its ability to complement a Synechocystis strain Δslr0204 that lacks this activity. In addition, a knockdown dhnat-2 mutant has reduced DHNA-CoA thioesterase activity as well as lower levels of phylloquinone [PMID 22372525]. This enzyme has a notable preference for DHNA-CoA in the in vitro assays. It shows some activity against benzoyl-CoA, but it is an order of magnitude lower than its activity against DHNA-CoA. Recombinant DHNAT2 also has no, or only trace activity when tested against, phenylacetyl-CoA, succinyl-CoA, and palmitoyl-CoA[PMID 22372525]. DHNAT2 has a peroxisomal targeting signal and a DHNAT2:GFP fusion protein appears to be a peroxisomal enzyme in vivo [PMID 22372525, 19329564, 15333753, 15208424]. Interestingly, the experimentally characterized DHNA-CoA thioesterase Slr0204 found in the cyanobacterial species Synechocystis sp. PCC 6803, does not appear to be evolutionarily related to the DHNAT enzymes from Arabidopsis. In fact, further analysis reveals that the Arabidopsis enzymes bear more similarity to proteins involved in menaquinone biosynthesis in the eubacterial order Lactobacillales. Therefore, while the Arabidopsis enzymes appear to be part of the TE11/4HBT-II-type subfamily of CoA-thioesterases, their cyanobacterial counterparts belong to their own TE12/Slr0204-type subfamily [PMID 22372525, 15307895].
   enzyme: 1,4-dihydroxy-2-naphthoyl-CoA thiolesterase [Arabidopsis thaliana], encoded by AT1G68890; evidence: PMID 16617180, 11153266, 15808744. Note: PHYLLO is a multifunctional enzyme that appears to be derived from the fusion of 4 eubacterial genes, menF, menH, menD, and menC. Based on analyses of several mutants in this gene, PHYLLO clearly plays a role in phylloquinol (vitamin K1) biosynthesis upstream of ABC4, but its exact enzymatic activities have not yet been experimentally confirmed. The portion of the protein corresponding to the bacterial menF enzyme is lacking part of the expected C-terminal portion of the enzyme, and the 5.4.4.2/ isochorismate synthase activity associated with this enzyme in bacteria appears to be carried out, instead by the ICS1 and ICS2 enzymes of Arabidopsis. The menD (2.2.1.9 / 2-succinyl-5-enolpyruvyl-6-hydroxy-3-cyclohexene-1-carboxylic-acid synthase) and menC in KB METABASE 4.2.1.113 / o-succinylbenzoic acid synthase) activities are expected to be intact and to enable PHYLLO to perform both of these reactions. The enzymatic function of the menH portion of the enzyme remains most unclear, in part, due to changing activities attributed to the E.coli protein over time. At the time when PHYLLO was initially characterized, menH was originally believed to have activity late in the pathway as a DHNA-CoA thioesterase, however, later analyses revealed that the E.coli purified enzyme is not a functional thiolase, but actually carries out the earlier 4.2.99.20 reaction [PMID 18284213, 19545176]. However, to further complicate matters, there is one report that purified menH from E.coli also has palmityl-CoA esterase activity. None of these activities have been directly tests in PHYLLO. Nevertheless, there is evidence that Arabidopsis has two other enzymes (DHNAT1 and DHNAT2) which do act as functional DHNA-CoA thioesterases. Morevoer, this activity appears to localize to the peroxisomes whereas a fluorescently-tagged PHYLLO protein is found in the chloroplast [PMID 22372525, 16617180]. This suggests that PHYLLO is not catalzying 3.1.2.28 in vivo, but no enzymatic activity has been experimentally associated with the menH C-terminal portion of the protein to date.
   enzyme: 1,4-dihydroxy-2-naphthoyl-CoA thioesterase [Arabidopsis thaliana], encoded by DHNAT1 (AT1G48320); located in peroxisome. Note: DHNAT1 has DHNA-CoA thioesterase activity based on in vitro assays using recombinant enzymes, as well as by its ability to complement a Synechocystis strain Δslr0204 that lacks this activity. In addition, a knockdown dhnat-1 mutant has reduced DHNA-CoA thioesterase activity as well as lower levels of phylloquinone [PMID 22372525]. This enzyme has a notable preference for DHNA-CoA in the in vitro assays and has no, or only trace activity when tested against benzoyl-CoA, phenylacetyl-CoA, succinyl-CoA, and palmitoyl-CoA[PMID 22372525]. DHNAT1 has a peroxisomal targeting signal and appears to be a peroxisomal enzyme in vivo [PMID 22372525, 19329564, 15333753, 15208424]. Interestingly, the experimentally characterized DHNA-CoA thioesterase Slr0204 found in the cyanobacterial speciesSynechocystis sp. PCC 6803, does not appear to be evolutionarily related to the DHNAT enzymes from Arabidopsis. In fact, further analysis reveals that the Arabidopsis enzymes bear more similarity to proteins involved in menaquinone biosynthesis in the eubacterial order Lactobacillales. Therefore, while the Arabidopsis enzymes appear to be part of the TE11/4HBT-II-type subfamily of CoA-thioesterases, their cyanobacterial counterparts belong to their own TE12/Slr0204-type subfamily [PMID 22372525, 15307895].
[phylloquinol biosynthesis]
12. 1,4-dihydroxy-2-naphthoate + an oxidized electron carrier => 2-carboxy-1,4-naphthoquinone + a reduced two electron carrier (RXN-17066)
   no enzyme is linked to this step in the database
13. 2-carboxy-1,4-naphthoquinone + phytyl pyrophosphate + H+ => demethylphylloquinone + pyrophosphate + CO2 (EC 2.5.1.130; RXN-7568)
   enzyme: DHNA phytyl transferase [Arabidopsis thaliana], encoded by ABC4 (AT1G60600); evidence: PMID 15686525, 10722690. Note: A cDNA encoding the DHNA phytyltransferase (ABC4) was isolated from Arabidopsis thaliana catalyzing the prenylation of 1,4-dihydroxy-2-naphtoic acid (DHNA) to form demethylphylloquinone. An Arabidopsis T-DNA mutant was used to confirm the gene locus (At1g60600). The phylloquinone deficient plant had pale-green leaves containing smaller chloroplasts with a distorted thylakoid structure. In addition the mutant plant lacked PS I and showed partial defects of PS II due to a significant decrease of plastoquinone. This has been discussed as the reason that in contrast to Synechocystis sp. PCC6803 the recruitment of plastoquinone into the A1 site of PS I did not occur in the Arabidopsis mutant. The re-insertion of the gene (ABC4) complemented the mutant plant and restored the wild type appearance.
14. demethylphylloquinone + NADPH + H+ => demethylphylloquinol + NADP+ (EC 1.6.5.12; RXN-17007)
   no enzyme is linked to this step in the database
15. S-adenosyl-L-methionine + demethylphylloquinol => phylloquinol + S-adenosyl-L-homocysteine + H+ (EC 2.1.1.329; RXN-7569)
   enzyme: 2-phytyl-1,4-naphthoquinone methyltransferase [Arabidopsis thaliana], encoded by AT1G23360; located in chloroplast; evidence: PMID 17082184. Note: This enzyme was originally uncovered based on sequence similarity to the menG enzyme that performs the same function in E.coli. Expression of this gene restored the ability of the Synechocystis menG (sll1653) knock-out mutant to produce phylloquinone. And, studies of an Arabidopsis meng mutant showed that levels of the substrate, 2-phytyl-1,4-naphthoquinone, increased in the mutant background, whereas levels of the product, phlloquinone, decreased, further confirming the activity of this enzyme. Arabidopsis plants lacking this enzymatic function appear to have fewer Photosystem I reaction centers under high light and reduced Photosystem II quantum yield.

Genes (23): GGPS1-C, AT3G29430, GGPS4, GGPS1, GGPP, SPS1, GGPS6, hbgg, AT3G32040, SPS2, GGPS3, GGPS2, AT1G74470, GGR, ICS2, ICS1, ICS, AT1G68890, AT1G30520, DHNAT2, DHNAT1, ABC4, AT1G23360

Identifier: PWY-5863
Pathway class: Phylloquinol Biosynthesis
Sub-pathways: 2-carboxy-1,4-naphthoquinol biosynthesis; geranylgeranyl pyrophosphate biosynthesis; phytyl pyrophosphate biosynthesis; phylloquinol biosynthesis
Linked pathways: 3-methylbut-3-en-1-yl pyrophosphate -> mevalonate pathway I (eukaryotes and bacteria); (2E,6E)-farnesyl pyrophosphate -> trans, trans-farnesyl pyrophosphate biosynthesis
Expected taxonomic range: Viridiplantae; Cyanobacteriota
References: PMID 10722690, 8626063, 15686525, 11772039

Summary:
General Background: Phylloquinone (vitamin K1, 2-methyl-3-phytyl-1,4-naphthoquinone) acts as the electron transfer cofactor A1 of photosystem I (PS I) in higher plants and cyanobacteria. In non-photosynthetic microbes the very similar compound a menaquinone plays an essential role in several anaerobic electron transport systems [PMID 8626063]. The chemical structure of menaquinone (vitamin K2) exhibits a partly unsaturated side chain consisting most often 7 prenyl units, whereas phylloquinone consists of a mostly saturated phytyl side chain of 4 units [PMID 15686525]. The biosynthesis of phylloquinone was studied in detail in the cyanobacterium Synechocystis sp. PCC 6803 and the genes encoding enzymes of this pathway were identified by comparison with genes encoding enzymes of the menaquinone biosynthetic pathway in Escherichia coli (see menaquinol-8 biosynthesis) [PMID 8626063]. With the isolation and functional confirmation of the homolog genes in Synechocystis encoding for MONOMER-13822, MONOMER-13896 [PMID 10722690], demethylphylloquinol methyltransferase [PMID 11772039], MONOMER-13897 and O-succinylbenzoate synthase, most of the enzymatic steps of the phylloquinone bisoynthesis have been determined and proven to be highly identical with those in the menaquinone biosynthesis. The biosynthesis of certain components of the multienzyme complex PS I (such as phylloquinone) in cyanobacteria and plants have been found to follow analogous routes, including corresponding enzymatic activities, reflecting the phylogenetic origin of PS I in photosynthetic microbes. About this Pathway: The enzymatic steps involved in the biosynthesis of phylloquinone in cyanobacteria and plants are almost identical to the biosynthetic route leading to the microbial complement menaquinone. The discernible step between phylloquinone and menaquinone biosynthesis is the prenylation of 1,4-dihydroxy-2-naphthoate (DHNA). The DHNA phytyltransferase catalyzes the attachment of a C-20 phytyl side chain leading to demethylphylloquinone [PMID 15686525], whereas microbial DHNA prenyltransferases attache a multiprenyl side chain, forming demethylmenaquinones. The length of the side chain varies among different species. It has been found that phylloquinone is not absolutely required for efficient electron transfer in PS I [PMID 10722690]. At least in Synechocystis sp. PCC 6803, benzoquinones such as plastoquinone-9, which usually act as secondary electron acceptors in PS II [PMID 11470786, 15681848], can efficiently replace phylloquinone in the A1-site of PS I as a one-electron cofactor. However, as shown in both Arabidopsis and Synechocystis sp. PCC 6803 mutants, the deficiency of phylloquinone causes distortions in the thylakoid structure of chloroplasts, decreases the content of PS I, and affects the functionality of PS II [PMID 15686525].
